Pathway figure: Comparative transcriptome analysis identified ChlH and POLGAMMA2 in regulating yellow-leaf coloration in Forsythia
Paper: Comparative transcriptome analysis identified ChlH and POLGAMMA2 in regulating yellow-leaf coloration in Forsythia. Man Zhang, et al. Front Plant Sci. 2022;13:1009575. PMC9501713, F2
Automatic matches of the figure's words to Homo sapiens gene names (unchecked): PPOX, CAND1, POR

Caption: The expression profile of genes involved in chlorophyll and carotenoid biosynthesis. (A) The candidate genes in the chlorophyll biosynthetic pathway and their expression profiles across four treatment groups; (B) the candidate genes in the carotenoid biosynthetic pathway and their expression profiles across four treatment groups. The star symbols highlight the DEGs in either group comparisons.
